Deoxy-Ribonucleosides (cpd26942) in ModelSEED biochemistry

formula C5H9O3R, charge 0; SMILES *[C@H]1C[C@H](O)[C@@H](CO)O1

Synonyms: a deoxyribonucleoside

MetaCyc Deoxy-Ribonucleosides

Formed in:
- H2O + Deoxynucleoside 3'-phosphate <=> Phosphate + Deoxy-Ribonucleosides (rxn19459, EC 3.1.3.34)
- H2O + Deoxy-Ribonucleoside-Monophosphates <=> Phosphate + Deoxy-Ribonucleosides (rxn26068, EC 3.1.3.-, 3.1.3.89)
Consumed in:
- ATP + Deoxy-Ribonucleosides <=> ADP + H+ + Deoxy-Ribonucleoside-Monophosphates (rxn17665, EC 2.7.1.145)
- Deoxy-Ribonucleosides + Nucleotides <=> Deoxy-Ribonucleoside-Monophosphates + Nucleosides (rxn20464, EC 2.7.1.77)
- Deoxy-Ribonucleosides + 3-Prime-Nucleoside-Monophosphates <=> Deoxy-Ribonucleoside-Monophosphates + Nucleosides (rxn45068, EC 2.7.1.77)
- Deoxy-Ribonucleosides + Nucleoside-Monophosphates <=> Deoxy-Ribonucleoside-Monophosphates + Nucleosides (rxn45178)